Actg1 (MGI:MGI:87906)
Organism: Mus musculus
Type: Gene Ontology causal activity model

Annotated activities:
- Actg1 acts causally upstream of or within cellular response to type II interferon [PMID 19144319]
- Actg1 acts causally upstream of or within sarcomere organization [PMID 15194427]
- Actg1 has structural constituent of cytoskeleton [PMID 15194427]
Other statements:
- Actg1 (located in actin cytoskeleton) [PMID 15194427]
- Actg1 (located in costamere) [PMID 15194427]
- Actg1 (located in myofibril) [PMID 15194427]
- Actg1 (located in phagocytic vesicle) [PMID 19144319]
- Actg1 (part of filamentous actin) [PMID 18796539]